Reaction: reduced 2[4Fe-4S]-[ferredoxin] + 4-hydroxybenzoyl-CoA = oxidized 2[4Fe-4S]-[ferredoxin] + benzoyl-CoA + H2O
Not balanced or not checked.
Compounds:
- reduced 2[4Fe-4S]-[ferredoxin] (MNXM1089883; rheaG:10002)
- 4-hydroxybenzoyl-CoA (MNXM1104715; chebi:57356), C28H36N7O18P3S, charge -4, SMILES CC(C)(COP(=O)([O-])OP(=O)([O-])OC[C@H]1O[C@@H](N2C=NC3=C2N=CN=C3N)[C@H](O)[C@@H]1OP(=O)([O-])[O-])[C@@H](O)C(=O)NCCC(=O)NCCSC(=O)C1=CC=C(O)C=C1
- oxidized 2[4Fe-4S]-[ferredoxin] (MNXM1089884; rheaG:10004)
- benzoyl-CoA (MNXM1363941; chebi:57369), C28H36N7O17P3S, charge -4, SMILES CC(C)(COP(=O)([O-])OP(=O)([O-])OC[C@H]1O[C@@H](N2C=NC3=C2N=CN=C3N)[C@H](O)[C@@H]1OP(=O)([O-])[O-])[C@@H](O)C(=O)NCCC(=O)NCCSC(=O)C1=CC=CC=C1
- H2O (WATER; mnx:WATER), H2O, charge 0, SMILES [H]O[H]

The same reaction in each source database:
- Rhea: oxidized 2[4Fe-4S]-[ferredoxin] + benzoyl-CoA + H2O = 4-hydroxybenzoyl-CoA + reduced 2[4Fe-4S]-[ferredoxin] + 2 H(+)

Names: 4-hydroxybenzoyl-CoA reductase
EC numbers: 1.1.7.1 (4-hydroxybenzoyl-CoA reductase)
Source identifiers: Rhea 29603
MetaNetX MNXR166594
